Arsenic
Parus major, Comparative Toxicogenomics Database, MeSH D001151

Arsenic results in increased methylation of gene:
- HIVEP3, IGF2BP1, ZBTB47 (PMID 34110128)

Effects on cell and tissue processes:
- Arsenic affects DNA methylation on cytosine within a CG sequence, in Erythrocytes (PMID 34110128)
- [Arsenic affects DNA methylation on cytosine within a CG sequence] which results in increased methylation of HIVEP3 protein, in Erythrocytes (PMID 34110128)
- [Arsenic affects DNA methylation on cytosine within a CG sequence] which results in increased methylation of IGF2BP1 protein, in Erythrocytes (PMID 34110128)
- [Arsenic affects DNA methylation on cytosine within a CG sequence] which results in increased methylation of ZBTB47 protein, in Erythrocytes (PMID 34110128)
